benzo(a)pyrene-7,8-dione
Homo sapiens, Comparative Toxicogenomics Database, MeSH C076588

Benzo(a)pyrene-7,8-dione results in increased expression of mRNA:
- AKR1A1, AKR1C1 (PMID 9973208)
- HMOX1, NQO1 (PMID 22053912)
- CYP1A1 (PMID 10706104)
- CYP1B1 (PMID 16411658)

Benzo(a)pyrene-7,8-dione results in increased expression of protein:
- HMOX1, NQO1 (PMID 22053912)

Benzo(a)pyrene-7,8-dione affects the localization of protein:
- AHR (PMID 10706104)

Interactions in context:
- AKR1A1 protein affects the chemical synthesis of benzo(a)pyrene-7,8-dione (PMID 15720144)
- [AKR1A1 protein co-treated with NADP] results in increased reduction of and affects the activity of benzo(a)pyrene-7,8-dione (PMID 21910479)
- AKR1A1 protein results in increased chemical synthesis of benzo(a)pyrene-7,8-dione (PMID 16411658)
- AKR1A1 protein results in increased reduction of and affects the activity of benzo(a)pyrene-7,8-dione (PMID 21910479)
- NAD promotes the reaction [AKR1A1 protein affects the chemical synthesis of benzo(a)pyrene-7,8-dione] (PMID 15720144)
- [AKR1B1 protein co-treated with NADP] results in increased reduction of and affects the activity of benzo(a)pyrene-7,8-dione (PMID 21910479)
- [AKR1B10 protein co-treated with NADP] results in increased reduction of and affects the activity of benzo(a)pyrene-7,8-dione (PMID 21910479)
- [AKR1C1 protein co-treated with NADP] results in increased reduction of and affects the activity of benzo(a)pyrene-7,8-dione (PMID 21910479)
- [AKR1C2 protein co-treated with NADP] results in increased reduction of and affects the activity of benzo(a)pyrene-7,8-dione (PMID 21910479)
- [AKR1C3 protein co-treated with NADP] results in increased reduction of and affects the activity of benzo(a)pyrene-7,8-dione (PMID 21910479)
- [AKR1C4 protein co-treated with NADP] results in increased reduction of and affects the activity of benzo(a)pyrene-7,8-dione (PMID 21910479)
- [AKR7A2 protein co-treated with NADP] results in increased reduction of and affects the activity of benzo(a)pyrene-7,8-dione (PMID 21910479)
- [[AKR7A2 protein co-treated with NADP] results in increased reduction of and affects the activity of benzo(a)pyrene-7,8-dione] which results in decreased abundance of Oxygen (PMID 21910479)
- [[AKR7A2 protein co-treated with NADP] results in increased reduction of and affects the activity of benzo(a)pyrene-7,8-dione] which results in increased chemical synthesis of Hydrogen Peroxide (PMID 21910479)
- [[AKR7A2 protein co-treated with NADP] results in increased reduction of and affects the activity of benzo(a)pyrene-7,8-dione] which results in increased chemical synthesis of Superoxides (PMID 21910479)
- [AKR7A3 protein co-treated with NADP] results in increased reduction of and affects the activity of benzo(a)pyrene-7,8-dione (PMID 21910479)
- benzo(a)pyrene-7,8-dione results in increased expression of and results in increased activity of CYP1B1 protein (PMID 16411658)
- alpha-Tocopherol inhibits the reaction [benzo(a)pyrene-7,8-dione results in increased expression of HMOX1 protein] (PMID 22053912)
- Ascorbic Acid inhibits the reaction [benzo(a)pyrene-7,8-dione results in increased expression of HMOX1 protein] (PMID 22053912)
- [NQO1 protein co-treated with NADP] results in increased reduction of and affects the activity of benzo(a)pyrene-7,8-dione (PMID 21910479)
- SULT1A1 protein results in increased metabolism of benzo(a)pyrene-7,8-dione (PMID 22782890)
- SULT1A3 protein results in increased metabolism of benzo(a)pyrene-7,8-dione (PMID 22782890)
- SULT1E1 protein results in increased metabolism of benzo(a)pyrene-7,8-dione (PMID 22782890)
